A biosynthetic gene cluster
Organism: Francisella tularensis subsp. tularensis SCHU S4 (NCBI taxon 177416)
Biosynthetic class: other
Locus: AJ749949.2, positions 22630-30951. Evidence linking the locus to the compound: Knock-out studies
Annotation: completeness unknown, quality questionable.

Genes, in cluster order
FTT_0024c (CAG44657.1; 114 aa, - strand): hypothetical protein
FTT_0025c (CAG44658.1; 509 aa, - strand): hypothetical membrane protein
FTT_0026c (CAG44659.1; 396 aa, - strand): conserved membrane protein. predicted role: transport
lysA1 (FTT_0027c, CAG44660.1; 417 aa, - strand): diaminopimelate decarboxylase. predicted role: biosynthetic, additional; domains Orn_Arg_deC_N, Orn_DAP_Arg_deC; EC 4.1.1.20
FTT_0028c (CAG44661.1; 420 aa, - strand): conserved membrane protein. predicted role: transport
FTT_0029c (CAG44662.1; 639 aa, - strand): conserved hypothetical protein. predicted role: biosynthetic; domains IucA_IucC
fur (FTT_0030c, CAG44663.1; 140 aa, - strand): ferric uptake regulation protein. predicted role: regulatory

References: doi:10.3389/fcimb.2017.00107, doi:10.1128/jb.00027-06

This cluster makes rhizoferrin (MIBiG BGC0002681).

Compounds
rhizoferrin: SMILES C(CCNC(=O)CC(CC(=O)O)(C(=O)O)O)CNC(=O)CC(CC(=O)O)(C(=O)O)O; bioactivity: siderophore; structure evidence: MS/MS